Regulon: MetR regulon
Organism: Pseudomonas entomophila L48
Source: RegPrecise 3
Regulator type: Transcription factor
Regulation mode: repressor (activator)
Size: 10 genes in 6 operons
Method: comparative genomics reconstruction; positions are relative to the first gene's start codon
Biological process: Methionine biosynthesis
Effector: Homocysteine
Regulator family: LysR
Regulator locus tag: PSEEN1184
Regulog: MetR - Pseudomonadaceae

Regulated operons:
- metF2. Sites: GGTGAGACAAACTCATA at -236 (score 4.6); TTTGAGATGAACTCAAG at -216 (score 4.8); AACGAAAATGTCTCAAC at -104 (score 3.8). Genes: metF2 (PSEEN4641): 5,10-methylenetetrahydrofolate reductase (EC 1.5.1.20).
- PF08908-metE2-PF01613. Sites: CATGAGTAAAACTAAAT at -215 (score 4.5); AATGAGTTTGTCTCATT at -184 (score 5.4). Genes: PF08908 (PSEEN2746): Protein of unknown function DUF1852; metE2 (PSEEN2747): Methionine synthase II, vitamin-B12 independent (EC 2.1.1.14); PF01613 (PSEEN2748): Flavin reductase-like, FMN-binding.
- dsbC-hom-thrC. Site: GATGAATGATATTCATG at -158 (score 4.7). Genes: dsbC (PSEEN4253): Thiol:disulfide interchange protein DsbC; hom (PSEEN4252): Homoserine dehydrogenase (EC 1.1.1.3); thrC (PSEEN4251): Threonine synthase (EC 4.2.3.1).
- metH. Site: CATGAAGGAAATTCATG at -98 (score 4.8). Genes: metH (PSEEN3382): 5-methyltetrahydrofolate--homocysteine methyltransferase, B12-dependent (EC 2.1.1.13).
- metE. Sites: CTTGAGTTCATCTCAAA at -92 (score 4.8); TATGAGTTTGTCTCACC at -72 (score 4.6). Genes: metE (PSEEN4639): 5-methyltetrahydropteroyltriglutamate--homocysteine methyltransferase (EC 2.1.1.14).
- metR. Sites: CATGAGGGAAACTCAAC at -57 (score 4.8); CCTGAAAACCCTTCATG at 17 (score 3.8). Genes: metR (PSEEN1184): Homocysteine-responsive transcriptional regulator of methionine metabolism, LysR family.
